# Rex regulon

Organism: Brevibacterium linens BL2
Source: RegPrecise 3
Regulator type: Transcription factor
Regulation mode: repressor
Size: 3 genes in 3 operons
Method: comparative genomics reconstruction; positions are relative to the first gene's start codon

Regulated operons:
- pckA. Site: TTGTGATCCAATGCACAT at -126 (score 4.7). Genes: pckA (BlinB01001106): Phosphoenolpyruvate carboxykinase [GTP] (EC 4.1.1.32).
- ndh. Site: TAGTGAAAGTTTTCACAA at -122 (score 5.8). Genes: ndh (BlinB01002401): NADH dehydrogenase (EC 1.6.99.3).
- whiB. Site: TTGTCAGAAATTTCACAC at -129 (score 4.3). Genes: whiB (BlinB01003060): WhiB-family transcriptional regulator involved in differentiation and sporulation.

Biological process: Energy metabolism
Effector: NADH
Regulator family: Rex
Regulator locus tag: BlinB01001404
Regulog: Rex - Micrococcineae
